Relations of Homo sapiens OR2T4 in Comparative Toxicogenomics Database, through Pathway Commons

OR2T4 is affected by 2,3,7,8-tetrachlorodibenzodioxine [PMID 26159488]; aflatoxin B1 [PMID 27153756]; endosulfan [PMID 26159488]; hydrogen peroxide [PMID 34581912]; sulforaphane [PMID 26833863]; valproic acid [PMID 29154799].